One subsystem of iMM1415, a genome-scale metabolic model of Mus musculus: 5 reactions and 72 genes (part 1 of 2).

1. Ubiquinol-6 cytochrome c reductase, Complex III
   2 Ferricytochrome c [mitochondria] + 2 H+ [mitochondria] + Ubiquinol-10 [mitochondria] -> 2 Ferrocytochrome C [mitochondria] + 4 H+ [cytosol] + Ubiquinone-10 [mitochondria]
   Genes: (Uqcrc1 and Uqcrh-ps1 and Uqcr10 and Uqcr11 and mt-Cytb and Uqcrc2 and Uqcrfs1 and Cyc1 and Uqcrq and Uqcrb) or (Uqcrc1 and Uqcrh-ps1 and mt-Cytb and Uqcr11 and Uqcr10 and Uqcrc2 and Cyc1 and Uqcrfs1 and Uqcrq and Uqcrb)

2. ATP synthase (four protons for one ATP), EC 3.6.3.14
   ADP C10H12N5O10P2 [mitochondria] + 4 H+ [cytosol] + Phosphate [mitochondria] -> ATP C10H12N5O13P3 [mitochondria] + H2O [mitochondria] + 3 H+ [mitochondria]
   Genes: ((Atp5f1a and Atp5f1c and Atp5f1d and Atp5f1b and 514) or (Atp5f1d and Atp5f1b and Atp5f1a and Atp5f1c and 514) or (Atp5f1d and Atp5f1a and Atp5f1b and Atp5f1c and 514) or (Atp5f1d and Atp5f1c and Atp5f1b and Atp5f1a and 514) or (Atp5f1d and Atp5f1c and Atp5f1a and 514 and Atp5f1b) or (Atp5f1d and 514 and Atp5f1b and Atp5f1a and Atp5f1c) or (Atp5f1d and Atp5f1c and Atp5f1a and Atp5f1b and 514) or (Atp5f1d and Atp5f1c and 514 and Atp5f1b and Atp5f1a) or (Atp5f1d and Atp5f1b and Atp5f1a and Atp5f1c and 514) or (Atp5f1a and Atp5f1d and 514 and Atp5f1b and Atp5f1c) or (Atp5f1d and Atp5f1a and Atp5f1b and Atp5f1c and 514) or (Atp5f1d and Atp5f1a and 514 and Atp5f1b and Atp5f1c) or (Atp5f1c and Atp5f1d and Atp5f1a and Atp5f1b and 514) or (Atp5f1d and Atp5f1a and Atp5f1c and Atp5f1b and 514) or (Atp5f1a and Atp5f1c and Atp5f1d and 514 and Atp5f1b) or (Atp5f1c and Atp5f1d and 514 and Atp5f1b and Atp5f1a) or (Atp5f1d and Atp5f1a and 514 and Atp5f1b and Atp5f1c) or (Atp5f1a and Atp5f1d and Atp5f1b and Atp5f1c and 514) or (Atp5f1d and Atp5f1a and 514 and Atp5f1b and Atp5f1c) or (Atp5f1c and Atp5f1d and Atp5f1a and 514 and Atp5f1b) or (Atp5f1d and 514 and Atp5f1b and Atp5f1a and Atp5f1c) or (Atp5f1c and Atp5f1d and Atp5f1b and Atp5f1a and 514) or (Atp5f1d and Atp5f1a and Atp5f1c and 514 and Atp5f1b) or (Atp5f1d and Atp5f1a and Atp5f1b and Atp5f1c and 514)) and ((Gm6822 and Nsf and 10476 and Atp5mf and Atp5pb and Atp5pf and Atp5mc3 and Atp5me) or (Nsf and Atp5pf and Atp5me and Atp5mc1 and Atp5pb and Gm6822 and 10476 and Atp5mf) or (Gm6822 and Nsf and Atp5mc1 and 10476 and Atp5pb and Atp5pf and Atp5mf and Atp5me) or (Gm6822 and Atp5mc3 and Nsf and 10476 and Atp5mf and Atp5pf and Atp5me and Atp5pb) or (Nsf and Atp5mf and Atp5pb and 10476 and Atp5me and Atp5mc1 and Gm6822 and Atp5pf) or (Gm6822 and Nsf and Atp5mc1 and Atp5pf and Atp5mf and 10476 and Atp5me and Atp5pb) or (Gm6822 and Gm10231 and Nsf and 10476 and Atp5mf and Atp5pb and Atp5pf and Atp5me) or (Atp5mc3 and Nsf and Atp5pf and Atp5pb and 10476 and Atp5me and Gm6822 and Atp5mf) or (Nsf and Atp5pb and 10476 and Atp5me and Gm6822 and Atp5pf and Atp5mc3 and Atp5mf) or (Gm6822 and Nsf and 10476 and Atp5pb and Atp5pf and Atp5mf and Atp5mc3 and Atp5me) or (Nsf and 10476 and Atp5pb and Atp5pf and Atp5me and Gm6822 and Atp5mf and Atp5mc3) or (Gm6822 and Nsf and 10476 and Atp5pb and Atp5mf and Atp5pf and Atp5me and Atp5mc1) or (Nsf and Atp5mf and 10476 and Atp5pb and Atp5me and Gm6822 and Gm10231 and Atp5pf) or (Nsf and 10476 and Atp5me and Atp5pb and Gm6822 and Atp5pf and Atp5mc3 and Atp5mf) or (Atp5mc3 and Nsf and 10476 and Atp5pf and Atp5me and Atp5pb and Gm6822 and Atp5mf) or (Gm6822 and 10476 and Nsf and Atp5mf and Gm10231 and Atp5me and Atp5pf and Atp5pb) or (Nsf and 10476 and Atp5pb and Atp5me and Gm6822 and Gm10231 and Atp5mf and Atp5pf) or (Atp5mc3 and Nsf and Atp5mf and 10476 and Atp5pf and Atp5me and Atp5pb and Gm6822) or (Gm6822 and Atp5mc3 and Nsf and 10476 and Atp5pf and Atp5mf and Atp5me and Atp5pb) or (Gm6822 and Gm10231 and Nsf and 10476 and Atp5mf and Atp5pb and Atp5pf and Atp5me) or (Gm6822 and Atp5mc3 and Nsf and 10476 and Atp5pf and Atp5mf and Atp5me and Atp5pb) or (Gm6822 and Nsf and Atp5mc1 and Atp5mf and Atp5pb and 10476 and Atp5pf and Atp5me) or (Gm6822 and Nsf and Atp5mc1 and 10476 and Atp5pb and Atp5pf and Atp5mf and Atp5me) or (Nsf and 10476 and Atp5pb and Atp5me and Gm6822 and Atp5mc3 and Atp5mf and Atp5pf) or (Nsf and 10476 and Atp5pf and Atp5me and Atp5pb and Gm6822 and Gm10231 and Atp5mf) or (Nsf and Atp5pb and Atp5mf and 10476 and Atp5me and Gm6822 and Atp5pf and Atp5mc3) or (Gm6822 and Nsf and Atp5mc1 and Atp5pf and 10476 and Atp5pb and Atp5mf and Atp5me) or (Nsf and Atp5mf and 10476 and Atp5pb and Atp5me and Gm6822 and Atp5mc3 and Atp5pf) or (Gm6822 and Atp5mc3 and Nsf and 10476 and Atp5pb and Atp5mf and Atp5pf and Atp5me) or (Nsf and Atp5mf and 10476 and Atp5pb and Atp5pf and Atp5me and Atp5mc3 and Gm6822) or (Gm6822 and Gm10231 and Nsf and 10476 and Atp5pb and Atp5pf and Atp5mf and Atp5me) or (Nsf and 10476 and Atp5pb and Atp5pf and Atp5me and Atp5mc1 and Gm6822 and Atp5mf) or (Nsf and Atp5pb and 10476 and Atp5me and Atp5mc1 and Gm6822 and Atp5pf and Atp5mf) or (Gm6822 and Gm10231 and Nsf and 10476 and Atp5pf and Atp5mf and Atp5me and Atp5pb) or (Gm6822 and Nsf and 10476 and Atp5mf and Atp5pb and Atp5pf and Atp5me and Atp5mc3) or (Nsf and Atp5mf and 10476 and Atp5me and Atp5pb and Gm6822 and Atp5mc3 and Atp5pf) or (Nsf and 10476 and Atp5me and Atp5pb and Gm6822 and Gm10231 and Atp5mf and Atp5pf) or (Gm6822 and Atp5mc3 and Nsf and 10476 and Atp5mf and Atp5pb and Atp5pf and Atp5me) or (Gm6822 and Nsf and 10476 and Atp5mc1 and Atp5pf and Atp5mf and Atp5me and Atp5pb) or (Gm6822 and Atp5mc3 and Nsf and 10476 and Atp5mf and Atp5pb and Atp5pf and Atp5me) or (Gm6822 and Gm10231 and Nsf and 10476 and Atp5pb and Atp5pf and Atp5mf and Atp5me) or (Gm6822 and Nsf and 10476 and Atp5mf and Atp5pb and Atp5pf and Atp5mc3 and Atp5me) or (Nsf and 10476 and Atp5pb and Atp5me and Atp5mc1 and Gm6822 and Atp5pf and Atp5mf) or (Nsf and Atp5pf and Atp5mf and 10476 and Atp5pb and Atp5me and Gm6822 and Atp5mc3) or (Nsf and Atp5mf and 10476 and Atp5me and Atp5mc1 and Atp5pb and Gm6822 and Atp5pf) or (Gm6822 and Nsf and 10476 and Atp5pf and Atp5mf and Atp5me and Atp5mc3 and Atp5pb) or (Gm6822 and Nsf and 10476 and Atp5mf and Atp5pf and Atp5me and Atp5mc1 and Atp5pb) or (Gm6822 and Nsf and 10476 and Atp5pb and Atp5pf and Atp5mf and Atp5me and Atp5mc3) or (Gm6822 and Nsf and 10476 and Atp5mf and Gm10231 and Atp5pb and Atp5pf and Atp5me) or (Gm6822 and Nsf and 10476 and Atp5pf and Atp5mf and Atp5mc3 and Atp5me and Atp5pb) or (Gm10231 and Nsf and Atp5mf and Atp5pb and 10476 and Atp5me and Gm6822 and Atp5pf) or (Gm6822 and Gm10231 and Nsf and 10476 and Atp5pf and Atp5mf and Atp5pb and Atp5me) or (Gm10231 and Nsf and Atp5pf and Atp5mf and 10476 and Atp5me and Atp5pb and Gm6822) or (Gm6822 and Nsf and 10476 and Atp5mf and Atp5pf and Atp5me and Atp5mc1 and Atp5pb) or (Gm6822 and Atp5mc3 and Nsf and 10476 and Atp5pf and Atp5pb and Atp5mf and Atp5me) or (Nsf and 10476 and Atp5me and Atp5mc1 and Atp5pb and Gm6822 and Atp5mf and Atp5pf) or (Gm6822 and Nsf and 10476 and Atp5pf and Atp5mf and Atp5pb and Atp5me and Atp5mc1) or (Gm10231 and Nsf and Atp5pf and 10476 and Atp5me and Atp5pb and Gm6822 and Atp5mf) or (Gm6822 and Nsf and 10476 and Atp5pb and Atp5pf and Atp5mf and Atp5me and Atp5mc3) or (Gm6822 and Nsf and 10476 and Atp5mf and Atp5pf and Atp5me and Atp5mc1 and Atp5pb) or (Gm6822 and Nsf and 10476 and Atp5mc1 and Atp5pb and Atp5mf and Atp5pf and Atp5me) or (Gm10231 and Nsf and Atp5mf and Atp5pb and 10476 and Atp5me and Gm6822 and Atp5pf) or (Gm6822 and Atp5mc3 and Nsf and 10476 and Atp5pb and Atp5pf and Atp5mf and Atp5me) or (Gm6822 and Nsf and 10476 and Atp5pf and Atp5mf and Atp5me and Atp5mc3 and Atp5pb) or (Atp5mc3 and Nsf and Atp5pb and 10476 and Atp5me and Gm6822 and Atp5mf and Atp5pf) or (Gm6822 and Nsf and 10476 and Atp5mc1 and Atp5mf and Atp5pf and Atp5me and Atp5pb) or (Gm6822 and Nsf and Atp5mc1 and Atp5mf and 10476 and Atp5pb and Atp5pf and Atp5me) or (Gm6822 and Nsf and 10476 and Atp5mc1 and Atp5mf and Atp5pb and Atp5pf and Atp5me) or (Gm6822 and Nsf and 10476 and Atp5mf and Gm10231 and Atp5pb and Atp5pf and Atp5me) or (Gm6822 and Gm10231 and Nsf and 10476 and Atp5pf and Atp5mf and Atp5me and Atp5pb) or (Gm6822 and Nsf and 10476 and Atp5mf and Atp5pb and Atp5pf and Atp5mc3 and Atp5me) or (Gm10231 and Nsf and Atp5mf and 10476 and Atp5pb and Atp5pf and Atp5me and Gm6822) or (Gm6822 and Nsf and 10476 and Atp5mc1 and Atp5pf and Atp5mf and Atp5me and Atp5pb) or (Gm6822 and Nsf and 10476 and Atp5pb and Atp5pf and Atp5mf and Atp5me and Atp5mc1) or (Gm6822 and Nsf and 10476 and Atp5mc1 and Atp5mf and Atp5pb and Atp5pf and Atp5me) or (Gm6822 and Nsf and 10476 and Atp5pf and Atp5mf and Atp5me and Atp5mc3 and Atp5pb) or (Nsf and 10476 and Atp5pb and Atp5me and Gm6822 and Gm10231 and Atp5mf and Atp5pf) or (Gm6822 and Nsf and 10476 and Atp5pf and Atp5pb and Atp5mf and Atp5me and Atp5mc3) or (Gm6822 and Nsf and 10476 and Atp5pf and Atp5mf and Gm10231 and Atp5me and Atp5pb) or (Atp5mc3 and Gm6822 and Nsf and Atp5mf and 10476 and Atp5me and Atp5pf and Atp5pb) or (Gm6822 and Nsf and Atp5mc1 and Atp5mf and 10476 and Atp5pf and Atp5me and Atp5pb) or (Gm6822 and Atp5mc3 and Nsf and 10476 and Atp5pf and Atp5mf and Atp5pb and Atp5me) or (Gm6822 and Atp5mc3 and Nsf and 10476 and Atp5mf and Atp5pf and Atp5me and Atp5pb) or (Nsf and Atp5mf and Atp5pb and 10476 and Atp5me and Gm6822 and Atp5mc3 and Atp5pf) or (Gm10231 and Nsf and 10476 and Atp5me and Atp5pb and Gm6822 and Atp5mf and Atp5pf) or (Gm10231 and Nsf and Atp5pb and 10476 and Atp5me and Gm6822 and Atp5mf and Atp5pf) or (Gm6822 and Nsf and Atp5mc1 and Atp5pb and 10476 and Atp5mf and Atp5pf and Atp5me) or (Gm6822 and Atp5mc3 and Nsf and 10476 and Atp5pb and Atp5mf and Atp5pf and Atp5me) or (Nsf and 10476 and Atp5me and Atp5mc3 and Atp5pb and Gm6822 and Atp5mf and Atp5pf) or (Gm6822 and Atp5mc3 and Nsf and 10476 and Atp5mf and Atp5pb and Atp5pf and Atp5me) or (Gm10231 and Nsf and Atp5pb and 10476 and Atp5me and Gm6822 and Atp5mf and Atp5pf) or (Gm10231 and Nsf and 10476 and Atp5pb and Atp5me and Gm6822 and Atp5mf and Atp5pf) or (Nsf and 10476 and Atp5pb and Atp5me and Atp5mc1 and Gm6822 and Atp5mf and Atp5pf) or (Nsf and Atp5mf and 10476 and Atp5me and Atp5pb and Gm6822 and Atp5mc3 and Atp5pf) or (Gm6822 and Atp5mc3 and Nsf and 10476 and Atp5mf and Atp5pf and Atp5me and Atp5pb) or (Gm6822 and Nsf and 10476 and Atp5pf and Atp5mf and Atp5pb and Atp5me and Atp5mc3) or (Nsf and Atp5pf and 10476 and Atp5me and Atp5pb and Gm6822 and Gm10231 and Atp5mf) or (Gm6822 and Nsf and 10476 and Atp5mf and Atp5mc3 and Atp5pf and Atp5me and Atp5pb) or (Gm6822 and Nsf and Atp5mc1 and Atp5pf and 10476 and Atp5mf and Atp5me and Atp5pb) or (Gm6822 and Gm10231 and Nsf and 10476 and Atp5mf and Atp5pf and Atp5me and Atp5pb) or (Gm6822 and Nsf and 10476 and Gm10231 and Atp5mf and Atp5pf and Atp5me and Atp5pb) or (Gm6822 and Atp5mc3 and Nsf and 10476 and Atp5pf and Atp5mf and Atp5me and Atp5pb) or (Atp5mc3 and Nsf and Atp5pb and Atp5pf and Atp5me and Gm6822 and 10476 and Atp5mf) or (Nsf and 10476 and Atp5pb and Atp5me and Gm6822 and Atp5pf and Atp5mc3 and Atp5mf) or (Nsf and Atp5mf and Atp5pb and 10476 and Atp5me and Atp5mc3 and Gm6822 and Atp5pf) or (Gm6822 and Nsf and 10476 and Atp5mc1 and Atp5pb and Atp5mf and Atp5pf and Atp5me) or (Gm6822 and Atp5mc3 and Nsf and 10476 and Atp5mf and Atp5pb and Atp5pf and Atp5me) or (Nsf and 10476 and Atp5pf and Atp5me and Atp5pb and Gm6822 and Atp5mf and Atp5mc3) or (Gm6822 and Nsf and Atp5mc1 and Atp5mf and 10476 and Atp5pf and Atp5me and Atp5pb) or (Gm6822 and Nsf and 10476 and Atp5mf and Atp5pb and Atp5pf and Atp5me and Atp5mc3) or (Gm6822 and Nsf and 10476 and Atp5pb and Atp5mf and Atp5pf and Atp5me and Atp5mc1) or (Gm6822 and Gm10231 and Nsf and 10476 and Atp5pb and Atp5pf and Atp5mf and Atp5me) or (Gm6822 and Atp5mc3 and Nsf and 10476 and Atp5pf and Atp5mf and Atp5me and Atp5pb) or (Nsf and Atp5pf and Atp5mf and 10476 and Atp5pb and Atp5me and Atp5mc3 and Gm6822) or (Gm6822 and Nsf and 10476 and Atp5mf and Gm10231 and Atp5pb and Atp5pf and Atp5me) or (Gm6822 and Gm10231 and Nsf and 10476 and Atp5mf and Atp5pb and Atp5pf and Atp5me) or (Gm6822 and Nsf and 10476 and Atp5pf and Atp5mf and Atp5pb and Atp5me and Atp5mc1) or (Nsf and Atp5pf and 10476 and Atp5pb and Atp5me and Atp5mc1 and Gm6822 and Atp5mf) or (Nsf and Atp5mf and Atp5pb and Atp5me and Gm6822 and 10476 and Atp5pf and Atp5mc3) or (Gm6822 and Nsf and 10476 and Atp5mf and Atp5pf and Atp5mc3 and Atp5me and Atp5pb) or (Gm6822 and Nsf and 10476 and Atp5pb and Atp5pf and Atp5mf and Atp5mc3 and Atp5me) or (Gm6822 and Nsf and 10476 and Atp5pb and Atp5mf and Atp5pf and Atp5me and Atp5mc1) or (Gm6822 and Nsf and 10476 and Atp5mf and Gm10231 and Atp5pb and Atp5pf and Atp5me) or (Nsf and 10476 and Atp5me and Atp5mc3 and Atp5pb and Gm6822 and Atp5mf and Atp5pf) or (Gm6822 and Nsf and 10476 and Atp5pb and Atp5mf and Gm10231 and Atp5pf and Atp5me) or (Nsf and Atp5mf and 10476 and Atp5pb and Atp5me and Gm6822 and Atp5mc3 and Atp5pf) or (Gm10231 and Nsf and Atp5pb and 10476 and Atp5pf and Atp5me and Gm6822 and Atp5mf) or (Gm6822 and Gm10231 and Nsf and Atp5pf and Atp5mf and 10476 and Atp5pb and Atp5me) or (Gm6822 and Nsf and 10476 and Atp5mf and Atp5pb and Atp5mc3 and Atp5pf and Atp5me) or (Gm6822 and Nsf and Atp5mc1 and Atp5pb and 10476 and Atp5pf and Atp5mf and Atp5me) or (Gm6822 and Nsf and 10476 and Atp5mf and Atp5pb and Atp5mc3 and Atp5pf and Atp5me) or (Gm6822 and Nsf and 10476 and Atp5pf and Atp5mf and Gm10231 and Atp5pb and Atp5me) or (Gm6822 and Nsf and Atp5mc1 and 10476 and Atp5pf and Atp5mf and Atp5me and Atp5pb) or (Gm6822 and Nsf and 10476 and Atp5mf and Atp5pf and Atp5me and Atp5mc1 and Atp5pb) or (Gm6822 and Nsf and 10476 and Atp5mf and Atp5pf and Atp5mc3 and Atp5me and Atp5pb) or (Nsf and 10476 and Atp5mc1 and Atp5me and Atp5pb and Gm6822 and Atp5mf and Atp5pf) or (Nsf and 10476 and Atp5me and Atp5pb and Gm6822 and Gm10231 and Atp5mf and Atp5pf) or (Gm6822 and Nsf and 10476 and Atp5mc1 and Atp5pf and Atp5mf and Atp5me and Atp5pb) or (Nsf and Atp5pb and 10476 and Atp5me and Atp5mc3 and Gm6822 and Atp5mf and Atp5pf) or (Gm6822 and Nsf and 10476 and Atp5pb and Atp5pf and Atp5mf and Atp5me and Atp5mc3) or (Gm6822 and Nsf and Atp5mc1 and Atp5mf and 10476 and Atp5pf and Atp5me and Atp5pb) or (Nsf and 10476 and Atp5me and Atp5pb and Gm6822 and Gm10231 and Atp5mf and Atp5pf) or (Nsf and Atp5pf and 10476 and Atp5pb and Atp5me and Gm6822 and Atp5mf and Atp5mc3) or (Gm6822 and Nsf and 10476 and Atp5pf and Atp5mf and Atp5pb and Atp5mc3 and Atp5me) or (Gm6822 and Nsf and 10476 and Atp5pf and Atp5mf and Atp5me and Atp5mc3 and Atp5pb) or (Gm6822 and Nsf and 10476 and Atp5pb and Gm10231 and Atp5mf and Atp5pf and Atp5me) or (Gm10231 and Nsf and 10476 and Atp5pf and Atp5me and Atp5pb and Gm6822 and Atp5mf) or (Gm6822 and Nsf and 10476 and Atp5pf and Atp5mf and Gm10231 and Atp5pb and Atp5me) or (Atp5mc3 and Nsf and 10476 and Atp5pb and Atp5pf and Atp5me and Gm6822 and Atp5mf) or (Gm10231 and Nsf and Atp5mf and 10476 and Atp5pb and Atp5me and Gm6822 and Atp5pf) or (Atp5mc3 and Nsf and 10476 and Atp5pb and Atp5me and Gm6822 and Atp5mf and Atp5pf) or (Nsf and Atp5mf and Atp5pb and 10476 and Atp5me and Atp5mc1 and Gm6822 and Atp5pf) or (Gm6822 and Nsf and 10476 and Atp5mf and Atp5pb and Atp5pf and Atp5me and Atp5mc1) or (Gm6822 and Nsf and Atp5mc1 and Atp5pb and Atp5mf and 10476 and Atp5pf and Atp5me) or (Nsf and Atp5pf and Atp5mf and 10476 and Atp5me and Atp5mc3 and Atp5pb and Gm6822) or (Gm10231 and Nsf and Atp5mf and Atp5pb and 10476 and Atp5me and Gm6822 and Atp5pf) or (Gm6822 and Nsf and Atp5pb and 10476 and Atp5pf and Atp5mf and Atp5mc3 and Atp5me) or (Nsf and 10476 and Atp5me and Atp5pb and Gm6822 and Atp5mc3 and Atp5mf and Atp5pf) or (Nsf and Atp5pf and Atp5pb and 10476 and Atp5me and Atp5mc1 and Gm6822 and Atp5mf) or (Nsf and Atp5mc1 and Atp5mf and Atp5me and Atp5pb and Gm6822 and 10476 and Atp5pf) or (Gm6822 and Nsf and 10476 and Atp5mf and Atp5pb and Atp5pf and Atp5me and Atp5mc1) or (Gm6822 and Atp5mc3 and Nsf and 10476 and Atp5mf and Atp5pf and Atp5me and Atp5pb) or (Gm6822 and Nsf and 10476 and Atp5mf and Atp5pb and Atp5pf and Atp5mc3 and Atp5me) or (Gm6822 and Nsf and 10476 and Atp5mc1 and Atp5mf and Atp5pb and Atp5pf and Atp5me) or (Nsf and Atp5mf and Atp5pb and 10476 and Atp5me and Atp5mc3 and Gm6822 and Atp5pf) or (Nsf and Atp5mf and Atp5pb and 10476 and Atp5me and Gm6822 and Gm10231 and Atp5pf) or (Gm10231 and Nsf and 10476 and Atp5pb and Atp5me and Gm6822 and Atp5mf and Atp5pf) or (Gm10231 and Nsf and Atp5mf and 10476 and Atp5me and Atp5pb and Gm6822 and Atp5pf) or (Gm6822 and Nsf and 10476 and Atp5mf and Atp5pf and Atp5me and Atp5mc3 and Atp5pb) or (Gm6822 and Atp5mc3 and Nsf and 10476 and Atp5mf and Atp5pf and Atp5me and Atp5pb) or (Nsf and Atp5mf and 10476 and Atp5me and Atp5pb and Gm6822 and Gm10231 and Atp5pf) or (Atp5mc3 and Nsf and Atp5pb and 10476 and Atp5me and Gm6822 and Atp5mf and Atp5pf) or (Nsf and Atp5pb and 10476 and Atp5me and Gm6822 and Atp5mc3 and Atp5mf and Atp5pf) or (Gm6822 and Nsf and 10476 and Atp5mf and Atp5pb and Atp5pf and Atp5me and Atp5mc3) or (Gm6822 and Nsf and Atp5mc1 and Atp5mf and 10476 and Atp5pb and Atp5pf and Atp5me) or (Gm10231 and Nsf and Atp5me and Atp5pb and Gm6822 and 10476 and Atp5pf and Atp5mf) or (Nsf and Atp5pb and 10476 and Atp5pf and Atp5me and Gm6822 and Gm10231 and Atp5mf) or (Nsf and 10476 and Atp5pb and Atp5me and Gm6822 and Atp5mf and Atp5mc3 and Atp5pf) or (Gm6822 and Nsf and 10476 and Atp5pb and Atp5pf and Atp5mf and Atp5me and Atp5mc3) or (Nsf and Atp5mf and 10476 and Atp5me and Atp5mc3 and Atp5pb and Gm6822 and Atp5pf) or (Gm6822 and Nsf and Atp5mc1 and Atp5mf and 10476 and Atp5pf and Atp5me and Atp5pb) or (Gm6822 and Nsf and Atp5mc1 and Atp5mf and Atp5pb and 10476 and Atp5pf and Atp5me) or (Nsf and 10476 and Atp5me and Atp5mc1 and Atp5pb and Gm6822 and Atp5mf and Atp5pf) or (Gm6822 and Nsf and 10476 and Atp5mf and Atp5pb and Atp5mc3 and Atp5pf and Atp5me) or (Atp5mc3 and Nsf and 10476 and Atp5pf and Atp5me and Atp5pb and Gm6822 and Atp5mf) or (Gm6822 and Nsf and 10476 and Atp5pb and Atp5mf and Atp5pf and Atp5me and Atp5mc3) or (Gm6822 and Nsf and 10476 and Atp5mc1 and Atp5mf and Atp5pb and Atp5pf and Atp5me) or (Nsf and 10476 and Atp5me and Atp5pb and Gm6822 and Atp5mf and Atp5mc3 and Atp5pf) or (Gm6822 and Gm10231 and Nsf and 10476 and Atp5mf and Atp5pb and Atp5pf and Atp5me) or (Gm6822 and Nsf and 10476 and Atp5mf and Atp5pf and Atp5mc3 and Atp5me and Atp5pb) or (Nsf and Atp5mf and Atp5pb and 10476 and Atp5me and Atp5mc3 and Gm6822 and Atp5pf) or (Gm6822 and Atp5mc3 and Nsf and 10476 and Atp5pb and Atp5mf and Atp5pf and Atp5me) or (Nsf and Atp5pb and 10476 and Atp5me and Gm6822 and Gm10231 and Atp5mf and Atp5pf) or (Gm6822 and Nsf and 10476 and Gm10231 and Atp5pb and Atp5pf and Atp5mf and Atp5me) or (Nsf and Atp5mf and 10476 and Atp5pf and Atp5me and Atp5pb and Gm6822 and Gm10231) or (Nsf and Atp5pf and Atp5mf and 10476 and Atp5me and Atp5mc1 and Atp5pb and Gm6822) or (Atp5mc3 and Nsf and Atp5pf and 10476 and Atp5pb and Atp5me and Gm6822 and Atp5mf) or (Nsf and Atp5mf and 10476 and Atp5pf and Atp5me and Atp5mc1 and Atp5pb and Gm6822) or (Gm6822 and Nsf and Atp5pb and 10476 and Atp5mf and Atp5pf and Atp5me and Atp5mc1) or (Nsf and Atp5mf and 10476 and Atp5me and Atp5pb and Gm6822 and Atp5pf and Atp5mc3) or (Nsf and 10476 and Atp5pb and Atp5me and Gm6822 and Gm10231 and Atp5pf and Atp5mf) or (Gm6822 and Atp5mc3 and Nsf and 10476 and Atp5pb and Atp5pf and Atp5mf and Atp5me) or (Gm6822 and Nsf and 10476 and Atp5mf and Atp5pf and Atp5mc3 and Atp5me and Atp5pb) or (Gm6822 and Gm10231 and Nsf and 10476 and Atp5mf and Atp5pb and Atp5pf and Atp5me) or (Atp5mc1 and Nsf and Atp5mf and 10476 and Atp5me and Atp5pb and Gm6822 and Atp5pf) or (Gm6822 and Nsf and 10476 and Atp5pb and Atp5pf and Atp5mf and Atp5me and Atp5mc1) or (Nsf and Atp5pf and Atp5pb and 10476 and Atp5me and Gm6822 and Atp5mf and Atp5mc3) or (Gm6822 and Atp5mc3 and Nsf and 10476 and Atp5pb and Atp5pf and Atp5mf and Atp5me) or (Nsf and Atp5pf and Atp5mf and Atp5pb and 10476 and Atp5me and Gm6822 and Atp5mc3) or (Gm6822 and Gm10231 and Nsf and 10476 and Atp5pf and Atp5mf and Atp5pb and Atp5me) or (Gm6822 and Nsf and Atp5mc1 and 10476 and Atp5pf and Atp5mf and Atp5me and Atp5pb) or (Nsf and 10476 and Atp5pb and Atp5pf and Atp5me and Atp5mc3 and Gm6822 and Atp5mf) or (Gm6822 and Nsf and 10476 and Gm10231 and Atp5pf and Atp5mf and Atp5me and Atp5pb) or (Gm6822 and Gm10231 and 10476 and Nsf and Atp5pb and Atp5mf and Atp5pf and Atp5me) or (Gm6822 and Nsf and 10476 and Gm10231 and Atp5pf and Atp5mf and Atp5me and Atp5pb) or (Gm6822 and Atp5mc3 and Nsf and 10476 and Atp5mf and Atp5pb and Atp5pf and Atp5me) or (Gm6822 and Nsf and 10476 and Atp5pf and Atp5mf and Atp5pb and Atp5me and Atp5mc1) or (Gm6822 and Atp5mc3 and Nsf and 10476 and Atp5mf and Atp5pf and Atp5me and Atp5pb) or (Nsf and Atp5mf and Atp5pb and 10476 and Atp5pf and Atp5me and Gm6822 and Gm10231) or (Gm6822 and Nsf and 10476 and Atp5mc1 and Atp5mf and Atp5pb and Atp5pf and Atp5me) or (Gm6822 and Gm10231 and Nsf and 10476 and Atp5pf and Atp5mf and Atp5pb and Atp5me) or (Nsf and Atp5pb and 10476 and Atp5pf and Atp5me and Atp5mc1 and Gm6822 and Atp5mf) or (Atp5mc3 and Nsf and Atp5mf and Atp5pb and 10476 and Atp5pf and Atp5me and Gm6822) or (Gm6822 and Nsf and 10476 and Atp5mf and Atp5pf and Atp5me and Atp5mc1 and Atp5pb) or (Gm6822 and Nsf and 10476 and Atp5mf and Atp5pf and Atp5mc3 and Atp5me and Atp5pb) or (Gm6822 and Nsf and 10476 and Atp5mf and Atp5pb and Gm10231 and Atp5pf and Atp5me) or (Nsf and Atp5mf and 10476 and Atp5pb and Atp5me and Atp5mc3 and Gm6822 and Atp5pf) or (Gm6822 and Nsf and 10476 and Atp5pb and Atp5pf and Atp5mf and Atp5me and Atp5mc1) or (Gm6822 and Nsf and 10476 and Atp5pf and Atp5pb and Atp5mf and Atp5me and Atp5mc1) or (Gm6822 and Nsf and 10476 and Atp5mf and Atp5pb and Atp5pf and Atp5me and Atp5mc3) or (Gm10231 and Nsf and 10476 and Atp5me and Atp5pb and Gm6822 and Atp5pf and Atp5mf) or (Gm6822 and Nsf and 10476 and Atp5mc1 and Atp5pb and Atp5mf and Atp5pf and Atp5me) or (Nsf and Atp5mf and Atp5pb and Atp5me and Gm6822 and 10476 and Gm10231 and Atp5pf) or (Gm6822 and Nsf and 10476 and Atp5mc1 and Atp5mf and Atp5pb and Atp5pf and Atp5me) or (Gm6822 and Nsf and 10476 and Atp5pb and Gm10231 and Atp5pf and Atp5mf and Atp5me) or (Gm10231 and Nsf and Atp5mf and 10476 and Atp5pb and Atp5me and Gm6822 and Atp5pf) or (Nsf and Atp5mf and 10476 and Atp5pb and Atp5me and Gm6822 and Atp5pf and Atp5mc3) or (Gm10231 and Nsf and Atp5mf and 10476 and Atp5me and Atp5pb and Gm6822 and Atp5pf) or (Gm6822 and Nsf and Atp5mc1 and Atp5mf and 10476 and Atp5pb and Atp5pf and Atp5me) or (Nsf and Atp5mf and 10476 and Atp5pf and Atp5me and Atp5pb and Gm6822 and Atp5mc3) or (Gm6822 and Nsf and Atp5mc1 and Atp5mf and 10476 and Atp5pb and Atp5pf and Atp5me) or (Gm6822 and Gm10231 and Nsf and 10476 and Atp5pb and Atp5mf and Atp5pf and Atp5me) or (Gm6822 and Nsf and 10476 and Atp5mc1 and Atp5mf and Atp5pf and Atp5me and Atp5pb) or (Gm6822 and Nsf and 10476 and Atp5pf and Atp5mf and Atp5pb and Atp5mc3 and Atp5me) or (Gm6822 and Nsf and 10476 and Atp5pf and Atp5mf and Atp5pb and Atp5me and Atp5mc3) or (Gm6822 and Gm10231 and Nsf and 10476 and Atp5mf and Atp5pb and Atp5pf and Atp5me) or (Gm6822 and Nsf and 10476 and Gm10231 and Atp5pb and Atp5pf and Atp5mf and Atp5me) or (Gm6822 and Nsf and 10476 and Atp5pb and Gm10231 and Atp5pf and Atp5mf and Atp5me) or (Nsf and Atp5mf and Atp5pb and 10476 and Atp5me and Gm6822 and Gm10231 and Atp5pf) or (Gm6822 and Nsf and 10476 and Atp5pb and Atp5pf and Atp5mf and Atp5me and Atp5mc3) or (Atp5mc3 and Nsf and Atp5pb and 10476 and Atp5me and Gm6822 and Atp5mf and Atp5pf) or (Gm6822 and Nsf and 10476 and Atp5mf and Gm10231 and Atp5pf and Atp5me and Atp5pb) or (Gm6822 and Nsf and Atp5mc1 and Atp5pf and Atp5mf and 10476 and Atp5me and Atp5pb) or (Atp5mc3 and Nsf and Atp5mf and 10476 and Atp5pb and Atp5me and Gm6822 and Atp5pf) or (Gm6822 and Nsf and 10476 and Atp5pf and Atp5mf and Atp5pb and Atp5mc3 and Atp5me) or (Atp5mc3 and Nsf and Atp5mf and 10476 and Atp5me and Atp5pb and Gm6822 and Atp5pf) or (Gm6822 and Nsf and 10476 and Atp5pf and Atp5mf and Atp5mc3 and Atp5me and Atp5pb) or (Gm10231 and Nsf and Atp5mf and Atp5pb and 10476 and Atp5pf and Atp5me and Gm6822) or (Gm6822 and Nsf and 10476 and Atp5mc1 and Atp5mf and Atp5pb and Atp5pf and Atp5me) or (Gm6822 and Gm10231 and Nsf and 10476 and Atp5pb and Atp5pf and Atp5mf and Atp5me) or (Nsf and Atp5pb and 10476 and Atp5me and Gm6822 and Atp5mc3 and Atp5mf and Atp5pf) or (Nsf and 10476 and Atp5pf and Atp5me and Atp5mc1 and Atp5pb and Gm6822 and Atp5mf) or (Nsf and Atp5pb and 10476 and Atp5pf and Atp5me and Atp5mc1 and Gm6822 and Atp5mf) or (Gm6822 and Nsf and Atp5mc1 and Atp5mf and Atp5pb and 10476 and Atp5pf and Atp5me) or (Nsf and Atp5pf and Atp5mf and Atp5pb and 10476 and Atp5me and Gm6822 and Gm10231) or (Gm6822 and Nsf and 10476 and Atp5pf and Atp5mf and Atp5me and Atp5mc3 and Atp5pb) or (Gm10231 and Nsf and Atp5mf and 10476 and Atp5pf and Atp5me and Atp5pb and Gm6822) or (Gm6822 and Nsf and 10476 and Atp5mf and Atp5pb and Atp5pf and Atp5me and Atp5mc1) or (Atp5mc3 and Nsf and Atp5pb and 10476 and Atp5me and Gm6822 and Atp5mf and Atp5pf) or (Atp5mc3 and Nsf and 10476 and Atp5pb and Atp5pf and Atp5me and Gm6822 and Atp5mf) or (Nsf and Atp5mf and 10476 and Atp5pb and Atp5me and Gm6822 and Gm10231 and Atp5pf) or (Nsf and Atp5mf and 10476 and Atp5pb and Atp5me and Gm6822 and Gm10231 and Atp5pf) or (Gm6822 and Nsf and 10476 and Atp5mc1 and Atp5mf and Atp5pb and Atp5pf and Atp5me) or (Gm6822 and Nsf and 10476 and Atp5mf and Atp5pb and Atp5pf and Atp5me and Atp5mc1) or (Gm6822 and Nsf and 10476 and Atp5mc1 and Atp5mf and Atp5pb and Atp5pf and Atp5me) or (Nsf and Atp5mf and 10476 and Atp5pb and Atp5pf and Atp5me and Gm6822 and Gm10231) or (Gm6822 and Nsf and 10476 and Atp5mf and Atp5pf and Atp5me and Atp5mc3 and Atp5pb) or (Gm6822 and Atp5mc3 and Nsf and 10476 and Atp5pf and Atp5mf and Atp5me and Atp5pb) or (Nsf and Atp5pf and Atp5mf and Atp5pb and 10476 and Atp5me and Atp5mc3 and Gm6822) or (Nsf and Atp5pb and 10476 and Atp5me and Gm6822 and Gm10231 and Atp5mf and Atp5pf) or (Nsf and 10476 and Atp5pb and Atp5me and Atp5mc3 and Gm6822 and Atp5pf and Atp5mf) or (Gm6822 and Nsf and 10476 and Atp5mf and Atp5pb and Atp5pf and Atp5me and Atp5mc1) or (Nsf and Atp5mf and Atp5pb and 10476 and Atp5pf and Atp5me and Gm6822 and Atp5mc3) or (Atp5mc3 and Nsf and Atp5pf and 10476 and Atp5me and Atp5pb and Gm6822 and Atp5mf) or (Gm6822 and Nsf and Atp5mc1 and Atp5pb and 10476 and Atp5pf and Atp5mf and Atp5me) or (Atp5mc3 and Nsf and Atp5pf and Atp5mf and Atp5pb and 10476 and Atp5me and Gm6822) or (Gm6822 and Nsf and Atp5pb and 10476 and Atp5pf and Atp5mc3 and Atp5mf and Atp5me) or (Gm10231 and Nsf and Atp5pf and 10476 and Atp5pb and Atp5me and Gm6822 and Atp5mf) or (Gm6822 and Nsf and 10476 and Atp5pf and Atp5mf and Atp5me and Atp5mc1 and Atp5pb) or (Gm6822 and Nsf and Atp5mc1 and 10476 and Atp5pb and Atp5pf and Atp5mf and Atp5me) or (Gm6822 and Nsf and 10476 and Atp5mf and Atp5pb and Atp5pf and Atp5mc3 and Atp5me) or (Gm6822 and Nsf and 10476 and Atp5mf and Atp5pb and Atp5pf and Atp5me and Atp5mc1) or (Gm6822 and Atp5mc3 and Nsf and 10476 and Atp5mf and Atp5pb and Atp5pf and Atp5me) or (Nsf and Atp5pf and Atp5pb and 10476 and Atp5me and Atp5mc3 and Gm6822 and Atp5mf) or (Gm6822 and Nsf and 10476 and Atp5mf and Gm10231 and Atp5pf and Atp5me and Atp5pb) or (Gm6822 and Nsf and 10476 and Atp5mf and Atp5pb and Gm10231 and Atp5pf and Atp5me) or (Atp5mc3 and Nsf and 10476 and Atp5pb and Atp5me and Gm6822 and Atp5mf and Atp5pf) or (Gm6822 and Nsf and 10476 and Atp5pf and Gm10231 and Atp5pb and Atp5mf and Atp5me) or (Gm6822 and Nsf and Atp5pb and 10476 and Atp5mf and Atp5pf and Atp5me and Atp5mc1) or (Gm6822 and Nsf and 10476 and Atp5pf and Atp5mf and Atp5pb and Atp5me and Atp5mc3) or (Gm10231 and Nsf and 10476 and Atp5pb and Atp5pf and Atp5me and Gm6822 and Atp5mf) or (Nsf and 10476 and Atp5me and Atp5mc1 and Atp5pb and Gm6822 and Atp5mf and Atp5pf) or (Gm6822 and Nsf and 10476 and Atp5pf and Atp5mf and Atp5me and Atp5mc1 and Atp5pb) or (Gm6822 and Gm10231 and Nsf and 10476 and Atp5mf and Atp5pf and Atp5me and Atp5pb) or (Gm6822 and Nsf and 10476 and Atp5mf and Atp5pf and Atp5me and Atp5mc3 and Atp5pb) or (Nsf and Atp5mf and 10476 and Atp5pb and Atp5pf and Atp5me and Atp5mc1 and Gm6822) or (Gm10231 and Nsf and Atp5pb and 10476 and Atp5me and Gm6822 and Atp5mf and Atp5pf) or (Gm6822 and Nsf and 10476 and Atp5mc1 and Atp5pf and Atp5pb and Atp5mf and Atp5me) or (Nsf and Atp5mf and 10476 and Atp5pb and Atp5me and Atp5mc3 and Gm6822 and Atp5pf) or (Nsf and Atp5pb and 10476 and Atp5pf and Atp5me and Gm6822 and Gm10231 and Atp5mf) or (Atp5mc3 and Nsf and Atp5mf and Atp5pb and 10476 and Atp5me and Gm6822 and Atp5pf) or (Atp5mc3 and Nsf and Atp5mf and 10476 and Atp5me and Atp5pb and Gm6822 and Atp5pf) or (Nsf and 10476 and Atp5pb and Atp5me and Gm6822 and Atp5mf and Atp5mc3 and Atp5pf) or (Gm6822 and Nsf and 10476 and Atp5pb and Atp5mf and Gm10231 and Atp5pf and Atp5me) or (Gm6822 and Nsf and 10476 and Atp5pf and Atp5pb and Atp5mf and Atp5me and Atp5mc1) or (Nsf and Atp5pb and 10476 and Atp5pf and Atp5me and Gm6822 and Atp5mf and Atp5mc3) or (Gm6822 and Nsf and 10476 and Atp5mf and Atp5mc3 and Atp5pf and Atp5me and Atp5pb) or (Gm6822 and Atp5mc3 and Nsf and 10476 and Atp5pf and Atp5pb and Atp5mf and Atp5me) or (Gm6822 and Nsf and Atp5mc1 and Atp5pf and Atp5mf and 10476 and Atp5pb and Atp5me) or (Gm6822 and Nsf and 10476 and Atp5mf and Atp5pb and Atp5pf and Atp5me and Atp5mc3) or (Atp5mc3 and Nsf and Atp5mf and 10476 and Atp5pb and Atp5me and Gm6822 and Atp5pf) or (Nsf and Atp5pf and Atp5mf and Atp5pb and 10476 and Atp5me and Atp5mc1 and Gm6822) or (Nsf and Atp5pb and 10476 and Atp5me and Gm6822 and Gm10231 and Atp5mf and Atp5pf) or (Gm6822 and Nsf and 10476 and Atp5mc1 and Atp5pb and Atp5pf and Atp5mf and Atp5me) or (Gm6822 and Nsf and 10476 and Atp5mf and Atp5pb and Atp5pf and Atp5mc3 and Atp5me) or (Gm6822 and Nsf and 10476 and Atp5mc1 and Atp5mf and Atp5pf and Atp5me and Atp5pb) or (Nsf and 10476 and Atp5pb and Atp5pf and Atp5me and Gm6822 and Gm10231 and Atp5mf) or (Nsf and Atp5pb and Atp5me and Atp5mc3 and Gm6822 and 10476 and Atp5mf and Atp5pf) or (Nsf and Atp5mf and 10476 and Atp5pb and Atp5me and Atp5mc1 and Gm6822 and Atp5pf) or (Gm10231 and Nsf and Atp5pf and Atp5mf and Atp5pb and 10476 and Atp5me and Gm6822) or (Nsf and Atp5mf and

Subsystem: Oxidative Phosphorylation